One subsystem of Curated model of A. baumannii ATCC 19606 (BioModels MODEL2406250008), a genome-scale metabolic model of Acinetobacter baumannii ATCC 19606 = CIP 70.34 = JCM 6841: 1 reaction and 1 gene.

reaction | equation | compartment | EC | gene rule | PMID
L-2,4-diaminobutyrate decarboxylase | 5-Aminoimidazole + CO2 <-> 5-Amino-4-imidazole carboxylate | cytoplasm | 4.1.1.- | PROKKA_02118 | -

Subsystem: Purine metabolism ///